Pathway figure: Signaling through the Lymphocyte receptor induces a novel regulatory motif for MAP kinase activation
Paper: Integration of a Phosphatase Cascade with the Mitogen-activated Protein Kinase Pathway Provides for a Novel Signal Processing Function. Virendra K. Chaudhri, et al. J Biol Chem. 2010 Jan 8;285(2):1296-1310. PMC2801257, FIGURE 1
Candidate Homo sapiens genes, from OCR of the figure and alias matching: CD22, BCR, CD19, LYN, SYK, PTEN, BLNK, GRB2, BTK

Caption: Signaling through the Lymphocyte receptor induces a novel regulatory motif for MAP kinase activation. A schematic overview of the reactions for BCR dependent activation of MAP kinase ERK1/2 is shown in panel A. The highlighted area represents the novel signaling motif identified and this is expanded in panel B. IP3, phosphatidylinositol 1,4,5-trisphosphate; PIP2, phosphatidylinositol 2; PI3K, phosphatidylinositol 3-kinase; DAG, diacylglycerol; PKC, protein kinase C; BLNK, B cell linker protein; BCAP, B cell adaptor protein.
